microRNA: hsa-miR-6735-5p
Species: Homo sapiens
Database: miRTarBase
Content: experimentally tested microRNA to target interactions; genes are those of the organism named

Weak evidence from HITS-CLIP, PMID 19536157 (4):
- SNX12 (sorting nexin 12)
- CDH5 (cadherin 5)
- CDCA4 (cell division cycle associated 4)
- LCE1A (late cornified envelope 1A)

Weak evidence from HITS-CLIP, PMID 23313552 (5):
- ATP1B3 (ATPase Na+/K+ transporting subunit beta 3)
- DCUN1D5 (defective in cullin neddylation 1 domain containing 5)
- FOLR1 (folate receptor alpha)
- MAU2 (MAU2 sister chromatid cohesion factor)
- SRCAP (Snf2 related CREBBP activator protein)

Weak evidence from HITS-CLIP, PMID 23824327 (5):
IQSEC1, THBD, PMEPA1, MPHOSPH8, XKR4

Weak evidence from HITS-CLIP, PMID 27418678 (1):
- SH3TC2 (SH3 domain and tetratricopeptide repeats 2)

Weak evidence from PAR-CLIP, PMID 20371350 (3):
BCL2L12, SLC6A9, ZNF322P1

Weak evidence from PAR-CLIP, PMID 21572407 (3):
- AURKA (aurora kinase A)
- SH3GLB1 (SH3 domain containing GRB2 like, endophilin B1)
- ZMAT4 (zinc finger matrin-type 4)

Weak evidence from PAR-CLIP, PMID 22012620 (5):
- PUM2 (pumilio RNA binding family member 2)
- RBMS2 (RNA binding motif single stranded interacting protein 2)
- FRK (fyn related Src family tyrosine kinase)
- N4BP1 (NEDD4 binding protein 1)
- CRIPTO3 (cripto, EGF-CFC family member 3)

Weak evidence from PAR-CLIP, PMID 22100165 (3):
AGO1, AIRIM, CTIF

Weak evidence from PAR-CLIP, PMID 22291592 (1):
KMT2A

Weak evidence from PAR-CLIP, PMID 23446348 (8):
- ARPP19 (cAMP regulated phosphoprotein 19)
- CDKN1B (cyclin dependent kinase inhibitor 1B)
- EVX1 (even-skipped homeobox 1)
- FBXO41 (F-box protein 41)
- NABP1 (nucleic acid binding protein 1)
- NUP62 (nucleoporin 62)
- SMUG1 (single-strand-selective monofunctional uracil-DNA glycosylase 1)
- YTHDF3 (YTH N6-methyladenosine RNA binding protein F3)

Weak evidence from PAR-CLIP, PMID 23592263 (43):
- BICRAL (BICRA like chromatin remodeling complex associated protein)
- RGMB (repulsive guidance molecule BMP co-receptor b)
- ATXN7L3B (ataxin 7 like 3B)
- TXNIP (thioredoxin interacting protein)
- ZSWIM4 (zinc finger SWIM-type containing 4)
- RPL13A (ribosomal protein L13a)
- SYT7 (synaptotagmin 7)
- NEUROD2 (neuronal differentiation 2)
- KCNH1 (potassium voltage-gated channel subfamily H member 1)
- SSTR1 (somatostatin receptor 1)
- KMT2D (lysine methyltransferase 2D)
- GJB1 (gap junction protein beta 1)
- CDC42SE1 (CDC42 small effector 1)
- AMOTL2 (angiomotin like 2)
- SDC2 (syndecan 2)
- EXT2 (exostosin glycosyltransferase 2)
- MARK2 (microtubule affinity regulating kinase 2)
- GXYLT2 (glucoside xylosyltransferase 2)
- ZNF444 (zinc finger protein 444)
- TMEM109 (transmembrane protein 109)
- TMPRSS5 (transmembrane serine protease 5)
- TIMM22 (translocase of inner mitochondrial membrane 22)
- AMER1 (APC membrane recruitment protein 1)
- SRSF1 (serine and arginine rich splicing factor 1)
- PPM1L (protein phosphatase, Mg2+/Mn2+ dependent 1L)
- HOXC4 (homeobox C4)
- DNM2 (dynamin 2)
- CTDNEP1 (CTD nuclear envelope phosphatase 1)
- ATP6V0A2 (ATPase H+ transporting V0 subunit a2)
- MIDN (midnolin)
- CBX5 (chromobox 5)
- RPS24 (ribosomal protein S24)
- CAVIN1 (caveolae associated protein 1)
- MEX3A (mex-3 RNA binding family member A)
- ALS2CL (ALS2 C-terminal like)
- TBC1D2B (TBC1 domain family member 2B)
- UPK2 (uroplakin 2)
- NOC2L (NOC2 like nucleolar associated transcriptional repressor)
- LMNB2 (lamin B2)
- REEP5 (receptor accessory protein 5)
- PACSIN1 (protein kinase C and casein kinase substrate in neurons 1)
- SUV39H1 (SUV39H1 histone lysine methyltransferase)
- BCL7B (BAF chromatin remodeling complex subunit BCL7B)

Weak evidence from PAR-CLIP, PMID 24398324 (4):
GIGYF1, SOD2, CCNL1, RAB25

Weak evidence from PAR-CLIP, PMID 26701625 (38):
ACACA BCL2L1 BSN CAPS CBX6 CDKN1A CHCHD10 FKBP8 FZR1 GAN GDF15 LDB1 LUZP1 MLLT1 NACC2 NFE2L1 NPLOC4 NR1H2 NUMBL PLAGL2 PRSS8 RANGAP1 RCOR1 REEP4 RHBDF2
RHOG RPAP1 SBNO1 SEC61A1 SLC25A22 SOCS7 SOWAHC TFAP2A TM9SF4 TMEM214 TPI1 TRPV2 TTYH3

Weak evidence from PAR-CLIP, PMID 27292025 (12):
ABCG4, ARL6IP1, DRG1, EIF5AL1, LINC03040, MCFD2, NUDT3, POTEG, POTEM, RPL41, RUBCNL, ZNF614
